Left side:
- a 3-O-{alpha-Neu5Ac-(2->3)-beta-D-Gal-(1->4)-beta-D-GlcNAc-(1->6)-[beta-D-Gal-(1->3)]-alpha-D-GalNAc}-L-threonyl-[protein]: GENERIC:19816; reactive part a 3-O-{alpha-Neu5Ac-(2->3)-beta-D-Gal-(1->4)-beta-D-GlcNAc-(1->6)-[beta-D-Gal-(1->3)]-alpha-D-GalNAc}-L-threonine residue (CHEBI:232079)
- GDP-beta-L-fucose [GDP-β-L-fucose(2−)]: CHEBI:57273; formula C16H23N5O15P2, charge -2; SMILES C[C@@H]1O[C@H](OP(=O)([O-])OP(=O)([O-])OC[C@H]2O[C@@H](n3cnc4c(=O)[nH]c(N)nc43)[C@H](O)[C@@H]2O)[C@@H](O)[C@H](O)[C@@H]1O
Right side:
- a 3-O-{alpha-Neu5Ac-(2->3)-beta-D-Gal-(1->4)-[alpha-L-Fuc-(1->3)]-beta-D-GlcNAc-(1->6)-[beta-D-Gal-(1->3)]-alpha-D-GalNAc}-L-threonyl-[protein]: GENERIC:19818; reactive part a 3-O-{alpha-Neu5Ac-(2->3)-beta-D-Gal-(1->4)-[alpha-L-Fuc-(1->3)]-beta-D-GlcNAc-(1->6)-[beta-D-Gal-(1->3)]-alpha-D-GalNAc}-L-threonine residue (CHEBI:232078)
- GDP [GDP(3−)]: CHEBI:58189; formula C10H12N5O11P2, charge -3; SMILES Nc1nc2c(ncn2[C@@H]2O[C@H](COP(=O)([O-])OP(=O)([O-])[O-])[C@@H](O)[C@H]2O)c(=O)[nH]1
- H(+) [hydron]: CHEBI:15378; formula H, charge 1; SMILES [H+]
Reaction SMILES (left to right): *N[C@H](C(*)=O)[C@@H](C)O[C@H]1O[C@H](CO[C@@H]2O[C@H](CO)[C@@H](O[C@@H]3O[C@H](CO)[C@H](O)[C@H](O[C@]4(C(=O)[O-])C[C@H](O)[C@@H](NC(C)=O)[C@]([H])([C@H](O)[C@H](O)CO)O4)[C@H]3O)[C@H](O)[C@H]2NC(C)=O)[C@H](O)[C@H](O[C@@H]2O[C@H](CO)[C@H](O)[C@H](O)[C@H]2O)[C@H]1NC(C)=O.C[C@@H]1O[C@H](OP(=O)([O-])OP(=O)([O-])OC[C@H]2O[C@@H](N3/C=N\C4=C3N=C(N)NC4=O)[C@H](O)[C@@H]2O)[C@@H](O)[C@H](O)[C@@H]1O>>*N[C@H](C(*)=O)[C@@H](C)O[C@H]1O[C@H](CO[C@@H]2O[C@H](CO)[C@@H](O[C@@H]3O[C@H](CO)[C@H](O)[C@H](O[C@]4(C(=O)[O-])C[C@H](O)[C@@H](NC(C)=O)[C@]([H])([C@H](O)[C@H](O)CO)O4)[C@H]3O)[C@H](O[C@@H]3O[C@@H](C)[C@@H](O)[C@@H](O)[C@@H]3O)[C@H]2NC(C)=O)[C@H](O)[C@H](O[C@@H]2O[C@H](CO)[C@H](O)[C@H](O)[C@H]2O)[C@H]1NC(C)=O.NC1=NC2=C(N=CN2[C@@H]2O[C@H](COP(=O)([O-])OP(=O)([O-])[O-])[C@@H](O)[C@H]2O)C(=O)N1.[H+]
Status: approved, chemically balanced.

Literature: PMID:12770766

These participants make up RHEA:82143: a 3-O-{alpha-Neu5Ac-(2->3)-beta-D-Gal-(1->4)-beta-D-GlcNAc-(1->6)-[beta-D-Gal-(1->3)]-alpha-D-GalNAc}-L-threonyl-[protein] + GDP-beta-L-fucose = a 3-O-{alpha-Neu5Ac-(2->3)-beta-D-Gal-(1->4)-[alpha-L-Fuc-(1->3)]-beta-D-GlcNAc-(1->6)-[beta-D-Gal-(1->3)]-alpha-D-GalNAc}-L-threonyl-[protein] + GDP + H(+)
Gene Ontology function: GO:0017083 4-galactosyl-N-acetylglucosaminide 3-alpha-L-fucosyltransferase activity
Specific form of: a beta-D-galactosyl-(1->4)-N-acetyl-beta-D-glucosaminyl derivative + GDP-beta-L-fucose = a beta-D-galactosyl-(1->4)-[alpha-L-fucosyl-(1->3)]-N-acetyl-beta-D-glucosaminyl derivative + GDP + H(+) (RHEA:14257)
